Organism: Escherichia coli (strain K12)

Sub-pathway: NH(3) and pyruvate from D-alanine
Step 1 of 1: D-amino acid dehydrogenase, gene dadA (b1189), UniProt P0A6J5, EC 1.4.99.-
  a D-alpha-amino acid + A + H2O = a 2-oxocarboxylate + AH2 + NH4(+) [RHEA:18125] PMID:13292, PMID:15358424
  Cofactors: FAD
  Regulation: Is activated by the HinT protein. Is inhibited by D-cycloserine.
  Location: Cell inner membrane; Peripheral membrane protein
  Function: Catalyzes the oxidative deamination of D-amino acids. Has broad substrate specificity; is mostly active on D-alanine, and to a lesser extent, on several other D-amino acids such as D-methionine, D-serine and D-proline, but not on L-alanine. Participates in the utilization of L-alanine and D-alanine as the sole source of carbon, nitrogen and energy for growth. Is also able to oxidize D-amino acid analogs such as 3,4-dehydro-D-proline, D-2-aminobutyrate, D-norvaline, D-norleucine, cis-4-hydroxy-D-proline, and DL-ethionine.

Pathway: D-alanine degradation (amino-acid degradation) in Escherichia coli (strain K12).
